Organism: Homo sapiens

Complexes listed under this subunit:
- [this subunit] x2 [PDB; PDB:3zyg]

Subunit: NTNG2